EC 3.5.4.12: dCMP deaminase

Reaction catalysed:
- dCMP + H2O + H(+) = dUMP + NH4(+)
Other names: deoxycytidylate deaminase
Comments:
- Also acts on some 5-substituted dCMPs.
Class: Hydrolases (EC 3.-.-.-) > Acting on carbon-nitrogen bonds, other than peptide bonds (EC 3.5.-.-) > In cyclic amidines (EC 3.5.4.-)
Rhea reactions: dCMP + H2O + H(+) = dUMP + NH4(+) (RHEA:22924)
Cofactors recorded on its proteins: Zn(2+) (10)

Swiss-Prot proteins (11 in 11 organisms):
- Caenorhabditis elegans: ZK643.2 (P30648)
- Drosophila melanogaster (Fruit fly): CG6951 (Q9VWA2)
- Enterobacteria phage T2 (Bacteriophage T2): CD (P00814)
- Enterobacteria phage T4 (Bacteriophage T4): CD (P16006)
- Homo sapiens (Human): DCTD (P32321)
- Mus musculus (Mouse): Dctd (Q8K2D6)
- Mycobacterium phage D29 (Mycobacteriophage D29): 36.1 (O22000)
- Pongo abelii (Sumatran orangutan) (Pongo pygmaeus abelii): DCTD (Q5RC69)
- Rattus norvegicus (Rat): Dctd (Q5M9G0)
- Saccharomyces cerevisiae (strain ATCC 204508 / S288c) (Baker's yeast): DCD1 (P06773)
- Schizosaccharomyces pombe (strain 972 / ATCC 24843) (Fission yeast): SPBC2G2.13c (O43012)
